IGKV2D-29 (Homo sapiens): relations recorded in Comparative Toxicogenomics Database

IGKV2D-29 is affected by sulforaphane [PMID 26833863].